Automatic matches of the figure's words to Homo sapiens gene names (unchecked): AKT1, PRKCZ, PLCB1, AKT3, AKT2, PIK3CD, PIK3CG, PIK3R3, PIK3CB, PRKCQ, PIK3R5, PIK3R4, PIK3CA, PLCB2, PLCB3, PLCB4, RHOG, PRKD3, PRKCE, PRKCG, PRKCH, PRKCI, NCF4, NCF1, PIK3R6, PRKCD, RAC1, PRKCA, PRKCB, RAC2, CYBB, TLR4, NMUR1, SRC, RAC3

Caption: Activation of NADPH oxidase NOX2 assembly. (A) NADPH oxidase NOX2 is composed of a p40phox-p67phox-p47phox heterotrimer and a p22phox-gp91phox dimer that is activated at the cell membrane by association of small GTPase RAC into the complex. (B) GPCR activation stimulates PLCβ-DAG/IP3-Ca2+-PKC signaling that phosphorylates p47phox. Ca2+ may alternatively phosphorylate the SRC oncogene followed by activation of the TLR4-PI3K-AKT pathway, which further stimulates p47phox subunit phosphorylation. Ca2+, calcium; Ca2+-PKC, calcium-protein kinase C; DAG, diacylglycerol; GPCR, G protein-coupled receptor; IP3, inositol triphosphate; PI3K, phosphatidylinositol-4,5-bisphosphate 3-kinase; PLC, phospholipase C; TLR4, Toll-like receptor 4.
Paper: Carcinogenesis and Reactive Oxygen Species Signaling: Interaction of the NADPH Oxidase NOX1–5 and Superoxide Dismutase 1–3 Signal Transduction Pathways. Alessia Parascandolo, et al. Antioxid Redox Signal. 2019 Jan 20;30(3):443-486. PMC6393772, F3
Pathway figure: Carcinogenesis and Reactive Oxygen Species Signaling: Interaction of the NADPH Oxidase NOX1–5 and Superoxide Dismutase 1–3 Signal Transduction Pathways
